RIDER_UNIUNICONAZOLE-P_PKL_UP
Arabidopsis thaliana, PlantGSEA

Up-regulated on  exhibit uniconazole-P-dependent and PKL-dependent transcription based on the criteria Wt vs. Upkl p < 0.05 ?? Pkl vs. Upkl p < 0.05 ?? Uwt vs. Upkl p < 0.05) and for which the corresponding transcript level is elevated two-fold or more. (Table S3 PubmedID:12834400)

In angiosperms, germination represents an important developmental transition during which embryonic identity is repressed and vegetative identity emerges. PICKLE (PKL) encodes a CHD3-chromatin remodeling factor necessary for the repression of expression of LEAFY COTYLEDON1 (LEC1), a central regulator of embryogenesis. A candiDate gene approach and microarray analysis identified nine additional genes that exhibit PKL-dependent repression of expression during germination. Transcripts for all three LEAFY COTYLEDON genes, LEC1, LEC2, and FUS3, exhibit PKL-dependent repression, and all three transcripts are elevated more than 100-fold in pkl primary roots that inappropriately express embryonic traits (ˇ°pickle rootsˇ±). Three other genes that exhibit PKL-dependent regulation have expression patterns correlated with zygotic or somatic embryogenesis, and one gene encodes a putative LIM domain transcriptional regulator that is preferentially expressed in siliques. Genes that exhibit PKL-dependent repression during germination are not necessarily regulated by PKL at other points in development. Our Data suggest that PKL selectively regulates a suite of genes during germination to repress embryonic identity. In particular, we propose that PKL acts as a master regulator of the LEAFY COTYLEDON genes, and that joint derepression of these genes is likely to contribute substantially to expression of embryonic identity in pkl seedlings

Authors: Liming Lai and Xijin Ge
Collection: Literature

Genes (17):
AT1G67330, GA20OX1, NPQ4, AT4G18690, CRU3, OLEO3, PER1, AT1G62500, CYP89A2, THA1, AT2G34700, EM1, AT2G28490, AT4G36700, SCL3, GA20OX2, NADP-ME1
